DPPA4 (Homo sapiens): relations recorded in Comparative Toxicogenomics Database
Pathway Commons computed the links between genes from records about chemicals. Many just mean that two genes share a chemical or a treatment in the cited papers.

DPPA4 has its expression controlled by FGF2 [PMID 37664457]; NOG [PMID 27188386].
DPPA4 is affected by all-trans-retinoic acid [PMID 21934132]; benzo[a]pyrene [PMID 27901495]; bis(2-ethylhexyl) phthalate [PMID 31163220]; bisphenol A [PMID 37567409]; carbamazepine [PMID 25979313]; dorsomorphin [PMID 27188386]; lead(0) [PMID 28903495]; methylmercury chloride [PMID 23179753]; phenylmercury acetate [PMID 26272509, 27188386]; valproic acid [PMID 23179753, 25979313, 26272509, 27188386, 28001369].